LINC01597 (Homo sapiens): relations recorded in Comparative Toxicogenomics Database

LINC01597 is affected by aflatoxin B1 [PMID 30157460]; benzo[a]pyrene [PMID 30157460]; sodium arsenite [PMID 29301061].